Regulatory mechanisms of the Wnt signaling pathway
Inhibitors of the Wnt pathway in osteoporosis: A review of mechanisms of action and potential as therapeutic targets. Jiayi Song, et al. Biomol Biomed. 2025 Mar 1;25(3). PMC12010972, F1

Regulatory mechanisms of the Wnt signaling pathway. Wnt signaling occurs through the activation of the Frizzled (FZD) receptor and the co-receptor LRP5/6 or ROR2 by the binding of Wnt proteins. The Wnt signaling pathway is divided into the classical Wnt/β-catenin signaling pathway and the non-classical Wnt/PCP and Wnt/Ca2+ signaling pathways. LRP5/6: Lipoprotein receptor-related protein 5/6

Possible Homo sapiens genes, matched automatically to the figure's text: LRP5, LRP6, CTNNB1, APC, ROR2, RHOA, RUNX2, JUN
